Reaction: hexadecanoate (MNXM108) [side 1] + ATP (MNXM3) [side 2] + CoA (MNXM727276) [side 2] = hexadecanoyl-CoA (MNXM1106160) [side 2] + diphosphate (MNXM11) [side 2] + AMP (MNXM728294) [side 2]
Mass and charge balanced. Transport between compartments.
Compounds:
- hexadecanoate (MNXM108; chebi:7896), C16H31O2, charge -1, SMILES CCCCCCCCCCCCCCCC(=O)[O-]
- ATP (MNXM3; chebi:30616), C10H12N5O13P3, charge -4, SMILES NC1=NC=NC2=C1N=CN2[C@@H]1O[C@H](COP(=O)([O-])OP(=O)([O-])OP(=O)([O-])[O-])[C@@H](O)[C@H]1O
- CoA (MNXM727276; chebi:57287), C21H32N7O16P3S, charge -4, SMILES CC(C)(COP(=O)([O-])OP(=O)([O-])OC[C@H]1O[C@@H](N2C=NC3=C2N=CN=C3N)[C@H](O)[C@@H]1OP(=O)([O-])[O-])[C@@H](O)C(=O)NCCC(=O)NCCS
- hexadecanoyl-CoA (MNXM1106160; chebi:57379), C37H62N7O17P3S, charge -4, SMILES CCCCCCCCCCCCCCCC(=O)SCCNC(=O)CCNC(=O)[C@H](O)C(C)(C)COP(=O)([O-])OP(=O)([O-])OC[C@H]1O[C@@H](N2C=NC3=C2N=CN=C3N)[C@H](O)[C@@H]1OP(=O)([O-])[O-]
- diphosphate (MNXM11; chebi:33019), HO7P2, charge -3, SMILES [H]OP(=O)([O-])OP(=O)([O-])[O-]
- AMP (MNXM728294; chebi:456215), C10H12N5O7P, charge -2, SMILES NC1=NC=NC2=C1N=CN2[C@@H]1O[C@H](COP(=O)([O-])[O-])[C@@H](O)[C@H]1O

The same reaction in each source database:
- BiGG: AMP C10H12N5O7P [cytosol] + Palmitoyl-CoA (n-C16:0CoA) [cytosol] + Diphosphate [cytosol] = ATP C10H12N5O13P3 [cytosol] + Coenzyme A [cytosol] + Hexadecanoate (n-C16:0) [extracellular]
- ModelSEED: ATP [inside] + CoA [inside] + Palmitate [outside] = PPi [inside] + AMP [inside] + H+ [outside] + Palmitoyl-CoA [inside]
- ModelSEED: ATP [inside] + CoA [inside] + Palmitate [outside] = PPi [inside] + AMP [inside] + H+ [inside] + Palmitoyl-CoA [inside]
- VMH: ATP [cytosol] + Coenzyme A [cytosol] + Hexadecanoate (n-C16:0) [extracellular] => AMP [cytosol] + Diphosphate [cytosol] + Palmitoyl-CoA (n-C16:0CoA) [cytosol]

Names: Uptake of Hexadecanoate by the enterocytes; fatty-acid-CoA ligase (hexadecanoate transport via vectoral Co-A coupling); FACOAL160t2pp; fatty-acid--CoA ligase (hexadecanoate) transport; FACOAL160t; long-chain-fatty-acid--CoA ligase
EC numbers: 6.2.1.3 (long-chain-fatty-acid--CoA ligase)
Source identifiers: BiGG PALFATPtc, ModelSEED rxn08452, ModelSEED rxn13829, VMH PALFATPtc
MetaNetX MNXR188609
